Fenitrothion
Homo sapiens, Comparative Toxicogenomics Database, MeSH D005278

Fenitrothion results in decreased activity of protein:
- CYP1A1, CYP1A2, CYP2B6, CYP2C8, CYP2C9, CYP3A4 (PMID 20183062)
- AR (PMID 21251949)
- CYP2E1 (PMID 22634058)
- LCAT (PMID 4847537)

Fenitrothion results in increased expression of mRNA:
- CYP1A2, CYP2A6, CYP2B6 (PMID 22310298)
- BCL2, CYP1A1 (PMID 21298709)
- AR (PMID 21310686)
- CYP3A4 (PMID 17293382)

Fenitrothion results in decreased expression of protein:
- IFNG, IL2 (PMID 12108020)

Fenitrothion binds to protein:
- AR (PMID 15253041)

Fenitrothion results in increased activity of protein:
- CYP3A4 (PMID 22310298)

Fenitrothion metabolite affects the activity of protein:
- TP53 (PMID 35435491)

Interactions in context:
- Dihydrotestosterone inhibits the reaction [Fenitrothion results in increased activity of AR protein] (PMID 15064155)
- Fenitrothion analog binds to and results in decreased activity of AR protein (PMID 12676613)
- Fenitrothion inhibits the reaction [[6-fluorotestosterone co-treated with Norgestrel] binds to and results in increased activity of AR protein] (PMID 33049310)
- Fenitrothion inhibits the reaction [Dihydrotestosterone binds to and results in increased activity of AR protein] (PMID 11222873)
- Fenitrothion inhibits the reaction [Dihydrotestosterone results in increased expression of AR mRNA] (PMID 21310686)
- Fenitrothion inhibits the reaction [Metribolone results in increased activity of AR protein] (PMID 18324785)
- Fenitrothion inhibits the reaction [CYP2B6 protein results in increased hydroxylation of Bupropion] (PMID 22634058)
- Fenitrothion inhibits the reaction [CYP2C9 protein results in increased hydroxylation of Tolbutamide] (PMID 22634058)
- Fenitrothion inhibits the reaction [CYP2E1 protein results in increased hydroxylation of Chlorzoxazone] (PMID 22634058)
- [N-(2,3-dichloro-4-hydroxyphenyl)-1-methylcyclohexanecarboxamide co-treated with pyrimethanil co-treated with Fenitrothion co-treated with triadimefon co-treated with quinoxyfen co-treated with penconazole] results in increased expression of CYP3A4 mRNA (PMID 25028461)
- Fenitrothion binds to and results in increased activity of ESR1 protein (PMID 33049310)
- Fenitrothion binds to and results in increased activity of ESR2 protein (PMID 33049310)
- Fenitrothion inhibits the reaction [[LCAT protein results in increased metabolism of Lecithins] which results in increased chemical synthesis of Cholesterol Esters] (PMID 4847537)
- Fenitrothion binds to and results in increased activity of NR1I2 protein (PMID 33049310)
- [N-(2,3-dichloro-4-hydroxyphenyl)-1-methylcyclohexanecarboxamide co-treated with pyrimethanil co-treated with Fenitrothion co-treated with triadimefon co-treated with quinoxyfen co-treated with penconazole] results in increased activity of NR1I2 protein (PMID 25028461)
- Fenitrothion binds to and results in increased activity of PPARG protein (PMID 33049310)
- Fenitrothion inhibits the reaction [SLC22A2 protein results in increased uptake of Tetraethylammonium] (PMID 23770354)
- Fenitrothion inhibits the reaction [SLC22A6 protein results in increased uptake of p-Aminohippuric Acid] (PMID 21561794)
- Fenitrothion binds to and results in increased activity of THRA protein (PMID 33049310)
- Fenitrothion binds to and results in increased activity of THRB protein (PMID 33049310)

Effects on cell and tissue processes:
- Fenitrothion results in increased cellular response to DNA damage stimulus, in Spleen, Lymphocytes, Cell Line (PMID 19591892)
